Organism: Homo sapiens

Receptors in cell-cell communication lists:
CD47 (Leukocyte surface antigen CD47): listed by Baccin 2019 (via LIANA), ConnectomeDB2025, LIANA consensus, NicheNet v2, connectomeDB2020; plasma membrane ligand; inferred from the human pair; PMID 23602662, 10572074
TIGIT (T-cell immunoreceptor with Ig and ITIM domains): listed by Cellinker (via LIANA), NicheNet v2
CD69 (Early activation antigen CD69): listed by NicheNet v2
CHL1 (Neural cell adhesion molecule L1-like protein): listed by NicheNet v2
LRPAP1 (Alpha-2-macroglobulin receptor-associated protein): listed by NicheNet v2

Ligand: SIRPA
Protein name: Tyrosine-protein phosphatase non-receptor type substrate 1